Thermodynamics of the reactions of cholestenol  -isomerase (EC 5.3.3.5), NIST TECRDB

(3,5)-cholesta-7,24-diene-3-ol(aq) = (3,5)-cholesta-8,24-diene-3-ol(aq)
  02NES/ZHO Method: chromatography and radioactivituy.
  - K' 14, T 310.15 K, pH 7.5, rating C